A KEGG ortholog group

Pathways:
* Two-component system (map02020)

Functional classification:
* KEGG Orthology (KO) > Brite Hierarchies > Protein families: signaling and cellular processes > Transporters
* Transporters > Other transporters > Electrochemical potential-driven transporters

Name of this ortholog: aerobic C4-dicarboxylate transport protein
KEGG ortholog K11103
Symbol: dctA

Genes in model organisms:
* Escherichia coli K-12 MG1655: dctA
* Bacillus subtilis subsp. subtilis 168: dctP
* Mycobacterium tuberculosis H37Rv: dctA
* Pseudomonas aeruginosa PAO1: PA0119, dctA

Cross-references:
* COG: COG1301
* TC: 2.A.23.1.3 2.A.23.1.6 2.A.23.1.7

References:
* Janausch IG et al. C4-dicarboxylate carriers and sensors in bacteria. Biochim Biophys Acta 1553:39-56 (2002) doi:10.1016/S0005-2728(01)00233-X
* Zhou YF et al. C4-dicarboxylates sensing mechanism revealed by the crystal structures of DctB sensor domain. J Mol Biol 383:49-61 (2008) doi:10.1016/j.jmb.2008.08.010
